Curated chemical-gene interactions, Comparative Toxicogenomics Database
Organism: Homo sapiens

The compound results in decreased expression of mRNA:
- AKR1C1, ATP10B, CLEC3A, DSG4, HLA-DPA1, IQGAP2, ISX, KRT1, MAGI2, MAL, MMP1, OLFM4, PROS1, TTLL7 (PMID 20105288)

The compound results in increased expression of mRNA:
- BNIP3, CA9, EGLN3, LOXL2, PDK1, PPFIA4 (PMID 20105288)

The compound affects the expression of mRNA:
- SORCS3 (PMID 20105288)

Interactions in context:
- [the compound co-treated with Cobalt] results in increased expression of ABCB6 mRNA (PMID 18078969)
- [the compound co-treated with Cobalt] results in increased expression of ADORA2B mRNA (PMID 18078969)
- [the compound co-treated with Cobalt] results in increased expression of AK3 mRNA (PMID 18078969)
- [the compound binds to Cobalt] which results in decreased expression of AKR1C1 mRNA (PMID 20105288)
- [the compound binds to Cobalt] which results in decreased expression of ALDH1A1 mRNA (PMID 20105288)
- [the compound co-treated with Cobalt] results in decreased expression of ALDH1L2 mRNA (PMID 18078969)
- [the compound co-treated with Cobalt] results in decreased expression of ALPK2 mRNA (PMID 18078969)
- [the compound binds to Cobalt] which results in increased expression of ANGPTL4 mRNA (PMID 20105288)
- [the compound co-treated with Cobalt] results in increased expression of ANGPTL4 mRNA (PMID 18078969)
- [the compound co-treated with Cobalt] results in decreased expression of APOE mRNA (PMID 18078969)
- [the compound co-treated with Cobalt] results in decreased expression of AQP9 mRNA (PMID 18078969)
- [the compound binds to Cobalt] which results in increased expression of ASB2 mRNA (PMID 20105288)
- [the compound co-treated with Cobalt] results in increased expression of ASCL2 mRNA (PMID 18078969)
- [the compound co-treated with Cobalt] results in increased expression of ASGR1 mRNA (PMID 18078969)
- [the compound co-treated with Cobalt] results in increased expression of ATL1 mRNA (PMID 23052192)
- [the compound binds to Cobalt] which results in decreased expression of ATP10B mRNA (PMID 20105288)
- [the compound co-treated with Cobalt] results in increased expression of BAX mRNA (PMID 18078969)
- [the compound co-treated with Cobalt] results in increased expression of BBC3 mRNA (PMID 18078969)
- [the compound binds to Cobalt] which results in increased expression of BNIP3 mRNA (PMID 20105288)
- [the compound co-treated with Cobalt] results in increased expression of BNIP3 mRNA (PMID 18078969)
- [the compound co-treated with Cobalt] results in increased expression of BNIP3L mRNA (PMID 18078969)
- [the compound co-treated with Cobalt] results in increased expression of BRF2 mRNA (PMID 23052192)
- [the compound binds to Cobalt] which results in increased expression of CA9 mRNA (PMID 20105288)
- [the compound co-treated with Cobalt] results in decreased expression of CALCA mRNA (PMID 18078969)
- [the compound co-treated with Cobalt] results in increased expression of CALCB mRNA (PMID 23052192)
- [the compound co-treated with Cobalt] results in decreased expression of CCL2 mRNA (PMID 18078969)
- [the compound co-treated with Cobalt] results in increased expression of CCL20 mRNA (PMID 18078969)
- [the compound co-treated with Cobalt] results in increased expression of CD300A mRNA (PMID 18078969)
- [the compound binds to Cobalt] which results in increased expression of CDH2 mRNA (PMID 20105288)
- [the compound co-treated with Cobalt] results in decreased expression of CIDEC mRNA (PMID 18078969)
- [the compound binds to Cobalt] which results in decreased expression of CLEC3A mRNA (PMID 20105288)
- [the compound co-treated with Cobalt] results in decreased expression of CLEC4E mRNA (PMID 18078969)
- [the compound co-treated with Cobalt] results in increased expression of CSRP2 mRNA (PMID 18078969)
- [the compound binds to Cobalt] which results in increased expression of CST6 mRNA (PMID 20105288)
- [the compound co-treated with Cobalt] results in decreased expression of CTH mRNA (PMID 18078969)
- [the compound co-treated with Cobalt] results in increased expression of CTH mRNA (PMID 23052192)
- [the compound co-treated with Cobalt] results in decreased expression of CYP1B1 mRNA (PMID 18078969)
- [the compound binds to Cobalt] which results in decreased expression of DCN mRNA (PMID 20105288)
- [the compound co-treated with Cobalt] results in decreased expression of DDAH2 mRNA (PMID 18078969)
- [the compound binds to Cobalt] which results in decreased expression of DMRT2 mRNA (PMID 20105288)
- [the compound co-treated with Cobalt] results in increased expression of DNAJB4 mRNA (PMID 23052192)
- [the compound co-treated with Cobalt] results in decreased expression of DNAJC12 mRNA (PMID 18078969)
- [the compound co-treated with Cobalt] results in increased expression of DPYSL4 mRNA (PMID 18078969)
- [the compound binds to Cobalt] which results in decreased expression of DSG4 mRNA (PMID 20105288)
- [the compound co-treated with Cobalt] results in increased expression of E2F7 mRNA (PMID 18078969)
- [the compound co-treated with Cobalt] results in increased expression of E2F8 mRNA (PMID 23052192)
- [the compound binds to Cobalt] which results in increased expression of EDN2 mRNA (PMID 20105288)
- [the compound binds to Cobalt] which results in increased expression of EGLN3 mRNA (PMID 20105288)
- [the compound co-treated with Cobalt] results in increased expression of EGLN3 mRNA (PMID 18078969)
- [the compound binds to Cobalt] which results in increased expression of ENO2 mRNA (PMID 20105288)
- [the compound co-treated with Cobalt] results in increased expression of FAS mRNA (PMID 18078969)
- [the compound co-treated with Cobalt] results in increased expression of FASL mRNA (PMID 18078969)
- [the compound co-treated with Cobalt] results in increased expression of FBXW10 mRNA (PMID 23052192)
- [the compound co-treated with Cobalt] results in increased expression of FDXR mRNA (PMID 18078969, 23052192)
- [the compound co-treated with Cobalt] results in decreased expression of FMOD mRNA (PMID 18078969)
- [the compound binds to Cobalt] which results in increased expression of FN1 mRNA (PMID 20105288)
- [the compound co-treated with Cobalt] results in decreased expression of G0S2 mRNA (PMID 18078969)
- [the compound binds to Cobalt] which results in decreased expression of GALK2 mRNA (PMID 20105288)
- [the compound co-treated with Cobalt] results in increased expression of GBE1 mRNA (PMID 18078969)
- [the compound co-treated with Cobalt] results in increased expression of GCLM mRNA (PMID 23052192)
- [the compound binds to Cobalt] which affects the expression of GDF15 mRNA (PMID 20105288)
- [the compound binds to Cobalt] which results in increased expression of GPI mRNA (PMID 20105288)
- [the compound co-treated with Cobalt] results in increased expression of GPT2 mRNA (PMID 23052192)
- [the compound binds to Cobalt] which results in decreased expression of GPX7 mRNA (PMID 20105288)
- [the compound binds to Cobalt] which results in decreased expression of HERC5 mRNA (PMID 20105288)
- [the compound co-treated with Cobalt] results in increased expression of and results in increased stability of HIF1A protein (PMID 23052192)
- [the compound binds to Cobalt] which results in increased expression of HK2 mRNA (PMID 20105288)
- [the compound binds to Cobalt] which results in decreased expression of HLA-DMB mRNA (PMID 20105288)
- [the compound co-treated with Cobalt] results in increased expression of HMOX1 mRNA (PMID 18078969, 23052192)
- [the compound co-treated with Cobalt] results in increased expression of HMOX1 protein (PMID 23052192)
- [the compound co-treated with Cobalt] results in increased expression of HSPA1A mRNA (PMID 18078969, 23052192)
- [the compound co-treated with Cobalt] results in increased expression of HSPA1L mRNA (PMID 18078969)
- [the compound co-treated with Cobalt] results in increased expression of HTRA3 mRNA (PMID 23052192)
- [the compound co-treated with Cobalt] results in decreased expression of IL1B mRNA (PMID 18078969)
- [the compound co-treated with Cobalt] results in increased expression of IL2 mRNA (PMID 18078969)
- [the compound co-treated with Cobalt] results in decreased expression of IL6 mRNA (PMID 18078969)
- [the compound co-treated with Cobalt] results in decreased expression of INHBA mRNA (PMID 18078969)
- [the compound binds to Cobalt] which results in decreased expression of IQGAP2 mRNA (PMID 20105288)
- [the compound binds to Cobalt] which results in decreased expression of ISX mRNA (PMID 20105288)
- [the compound co-treated with Cobalt] results in decreased expression of ITGB8 mRNA (PMID 18078969)
- [the compound binds to Cobalt] which results in decreased expression of KRT1 mRNA (PMID 20105288)
- [the compound binds to Cobalt] which results in decreased expression of LAMP3 mRNA (PMID 20105288)
- [the compound binds to Cobalt] which results in increased expression of LOXL2 mRNA (PMID 20105288)
- [the compound co-treated with Cobalt] results in decreased expression of LRATD2 mRNA (PMID 18078969)
- [the compound co-treated with Cobalt] results in decreased expression of LYZ mRNA (PMID 18078969)
- [the compound binds to Cobalt] which results in decreased expression of MAGI2 mRNA (PMID 20105288)
- [the compound binds to Cobalt] which results in decreased expression of MAL mRNA (PMID 20105288)
- [the compound co-treated with Cobalt] results in decreased expression of MET mRNA (PMID 18078969)
- [the compound co-treated with Cobalt] results in increased expression of MIF mRNA (PMID 18078969)
- [the compound binds to Cobalt] which results in decreased expression of MMP1 mRNA (PMID 20105288)
- [the compound co-treated with Cobalt] results in decreased expression of MMP9 mRNA (PMID 18078969)
- [the compound co-treated with Cobalt] results in increased expression of MT3 mRNA (PMID 18078969)
- [the compound co-treated with Cobalt] results in increased expression of NAP1L2 mRNA (PMID 23052192)
- [the compound co-treated with Cobalt] results in increased expression of NLRP3 mRNA (PMID 18078969)
- [the compound co-treated with Cobalt] results in increased expression of NOL3 mRNA (PMID 18078969)
- [the compound co-treated with Cobalt] results in increased expression of NQO1 mRNA (PMID 23052192)
- [the compound co-treated with Cobalt] results in increased expression of NUPR1 mRNA (PMID 18078969)
- [the compound binds to Cobalt] which results in decreased expression of OLFM4 mRNA (PMID 20105288)
- [the compound co-treated with Cobalt] results in increased expression of ORC6 mRNA (PMID 23052192)
- [the compound co-treated with Cobalt] results in decreased expression of OSBPL6 mRNA (PMID 18078969)
- [the compound co-treated with Cobalt] results in decreased expression of OSM mRNA (PMID 18078969)
- [the compound binds to Cobalt] which results in increased expression of PDK1 mRNA (PMID 20105288)
- [the compound co-treated with Cobalt] results in increased expression of PERP mRNA (PMID 18078969)
- [the compound binds to Cobalt] which results in increased expression of PFKFB4 mRNA (PMID 20105288)
- [the compound co-treated with Cobalt] results in increased expression of PFKFB4 mRNA (PMID 18078969)
- [the compound co-treated with Cobalt] results in increased expression of PHLDA3 mRNA (PMID 23052192)
- [the compound co-treated with Cobalt] results in increased expression of PIR mRNA (PMID 23052192)
- [the compound co-treated with Cobalt] results in decreased expression of PLA2G7 mRNA (PMID 18078969)
- [the compound binds to Cobalt] which results in increased expression of PLOD2 mRNA (PMID 20105288)
- [the compound binds to Cobalt] which results in increased expression of PPFIA4 mRNA (PMID 20105288)
- [the compound binds to Cobalt] which results in increased expression of PPP1R3C mRNA (PMID 20105288)
- [the compound binds to Cobalt] which results in decreased expression of PROS1 mRNA (PMID 20105288)
- [the compound co-treated with Cobalt] results in decreased expression of PSAT1 mRNA (PMID 18078969)
- [the compound co-treated with Cobalt] results in increased expression of PSAT1 mRNA (PMID 23052192)
- [the compound binds to Cobalt] which results in increased expression of PTGS2 mRNA (PMID 20105288)
- [the compound co-treated with Cobalt] results in decreased expression of PTGS2 mRNA (PMID 18078969)
- [the compound binds to Cobalt] which results in decreased expression of PTPRZ1 mRNA (PMID 20105288)
- [the compound co-treated with Cobalt] results in increased expression of RGS3 mRNA (PMID 23052192)
- [the compound co-treated with Cobalt] results in increased expression of RIMKLA mRNA (PMID 18078969)
- [the compound co-treated with Cobalt] results in decreased expression of RIPK2 mRNA (PMID 18078969)
- [the compound co-treated with Cobalt] results in increased expression of RRAD mRNA (PMID 18078969)
- [the compound co-treated with Cobalt] results in increased expression of RRM2 mRNA (PMID 23052192)
- [the compound binds to Cobalt] which results in increased expression of RUNX1 mRNA (PMID 20105288)
- [the compound co-treated with Cobalt] results in decreased expression of S100B mRNA (PMID 18078969)
- [the compound co-treated with Cobalt] results in decreased expression of S100P mRNA (PMID 18078969)
- [the compound co-treated with Cobalt] results in decreased expression of SASH1 mRNA (PMID 18078969)
- [the compound co-treated with Cobalt] results in decreased expression of SGK1 mRNA (PMID 18078969)
- [the compound co-treated with Cobalt] results in decreased expression of SIRT1 mRNA (PMID 18078969)
- [the compound co-treated with Cobalt] results in decreased expression of SLC1A2 mRNA (PMID 18078969)
- [the compound binds to Cobalt] which results in increased expression of SLC2A14 mRNA (PMID 20105288)
- [the compound co-treated with Cobalt] results in decreased expression of SMPDL3A mRNA (PMID 18078969)
- [the compound binds to Cobalt] which results in decreased expression of SOX2 mRNA (PMID 20105288)
- [the compound co-treated with Cobalt] results in increased expression of SPP1 mRNA (PMID 18078969)
- [the compound co-treated with Cobalt] results in increased expression of SQSTM1 mRNA (PMID 18078969)
- [the compound binds to Cobalt] which results in decreased expression of TAF9B mRNA (PMID 20105288)
- [the compound co-treated with Cobalt] results in decreased expression of THBD mRNA (PMID 18078969)
- [the compound co-treated with Cobalt] results in decreased expression of TLR2 mRNA (PMID 18078969)
- [the compound co-treated with Cobalt] results in increased expression of TMEM45A mRNA (PMID 18078969)
- [the compound co-treated with Cobalt] results in increased expression of TNF mRNA (PMID 18078969)
- [the compound co-treated with Cobalt] results in increased expression of TNFAIP3 mRNA (PMID 18078969)
- [the compound co-treated with Cobalt] results in decreased expression of TNFAIP6 mRNA (PMID 18078969)
- [the compound co-treated with Cobalt] results in increased expression of TNFRSF10B mRNA (PMID 18078969)
- [the compound co-treated with Cobalt] results in decreased expression of TNFSF12 mRNA (PMID 18078969)
- [the compound co-treated with Cobalt] results in increased expression of and results in increased stability of TP53 protein (PMID 23052192)
- [the compound co-treated with Cobalt] results in increased expression of TRIAP1 mRNA (PMID 18078969)
- [the compound co-treated with Cobalt] results in increased expression of TSGA10 mRNA (PMID 18078969)
- [the compound binds to Cobalt] which results in decreased expression of TTLL7 mRNA (PMID 20105288)
- [the compound co-treated with Cobalt] results in increased expression of TXNRD1 mRNA (PMID 23052192)
- [the compound co-treated with Cobalt] results in increased expression of UCHL1 mRNA (PMID 23052192)
- [the compound co-treated with Cobalt] results in increased expression of VASN mRNA (PMID 23052192)
- [the compound binds to Cobalt] which results in increased expression of VLDLR mRNA (PMID 20105288)
- [the compound co-treated with Cobalt] results in increased expression of VWCE mRNA (PMID 18078969)
- [the compound binds to Cobalt] which results in decreased expression of WDR64 mRNA (PMID 20105288)
- [the compound co-treated with Cobalt] results in increased expression of ZFAND2A mRNA (PMID 23052192)

Compound: tungsten carbide (MeSH C002802)
